Causal activity model. Organism: Homo sapiens.

1. cytokine activity, enabled by BMP5 [biological aspect of ancestor: GO_REF:0000033]
   occurs in: extracellular region [GO_REF:0000024]
   part of: positive regulation of dendrite development [PMID 11580864]
   directly positively regulates (+) step 2 (BMPR1A transforming growth factor beta receptor activity, type I) [biological aspect of ancestor: GO_REF:0000033]
2. transforming growth factor beta receptor activity, type I, enabled by BMPR1A [direct assay: PMID 9136927]
   occurs in: plasma membrane [PMID 15657086]
   part of: positive regulation of dendrite development [PMID 11580864]
   directly positively regulates (+) step 3 (SMAD1 DNA-binding transcription activator activity, RNA polymerase II-specific) [direct assay: PMID 9136927]
3. DNA-binding transcription activator activity, RNA polymerase II-specific, enabled by SMAD1 [direct assay: PMID 12270938]
   occurs in: nucleus [PMID 8653785]
   part of: positive regulation of dendrite development [PMID 9759503]

Gene products: BMP5, BMPR1A, SMAD1

Model: BMP5 role in dendritic growth via SMAD1 (Human)